Pathway figure: Autophagy and neurodegeneration
Paper: Autophagy and neurodegeneration. Rebecca A. Frake, et al. J Clin Invest. 2015 Jan 2;125(1):65-74. PMC4382230, F1

Caption: This schematic shows the progression through the autophagic pathway from formation of the autophagosome to fusion with the lysosome. Red text highlights points of compromise in the pathway that have been demonstrated in neurodegenerative disease, along with examples of causes of this compromise.
